One lipid class (a kind of SO3-3-beta-D-galactosyl-(1->3)-N-acetyl-beta-D-galactosaminyl-(1->4)-beta-D-galactosyl-(1->4)-beta-D-glucosyl-(11')-ceramide(1-)), from SwissLipids.
SMILES: O[C@H]1[C@H](O[C@@H](O[C@@H]2[C@H]([C@H](O[C@@H]3[C@H](O)[C@H]([C@H](O[C@@H]4[C@H](O[C@@H](OC[C@@H]([C@@H](/C=C/CCCCCCCCCCCCCCC)O)NC(=O)*)[C@@H]([C@H]4O)O)CO)O[C@@H]3CO)O)O[C@H](CO)[C@@H]2O)NC(C)=O)[C@@H]([C@H]1OS(=O)(=O)[O-])O)CO

The entry described above is Ganglioside SM1b(d20:1(4E)).